Alamandine
KEGG compound C20971

## Properties
  Formula: C40H62N12O9
  Exact mass: 854.4763
  Mol weight: 855.00
  Sequence: Ala Arg Val Tyr Ile His Pro
  Type: Peptide
  Organism: Homo sapiens

## Pathways
  Renin-angiotensin system (map04614)

## Classification
  Bioactive peptides > Cardiovascular peptides > Angiotensin

## Cross-references
  PubChem: 254741430
  ChEBI: 190281
